Reaction catalysed:
- D-glutamate + acetyl-CoA = N-acetyl-D-glutamate + CoA + H(+)
Rhea reactions: D-glutamate + acetyl-CoA = N-acetyl-D-glutamate + CoA + H(+) (RHEA:76495); D-glutamine + acetyl-CoA = N-acetyl-D-glutamine + CoA + H(+) (RHEA:76547); D-aspartate + acetyl-CoA = N-acetyl-D-aspartate + CoA + H(+) (RHEA:76551)
Pathways recorded on its proteins:
- Amino-acid degradation (2)

Swiss-Prot proteins (2 in 2 organisms):
- Pseudoalteromonas sp: dgcN (P0DXZ1)
- Tritonibacter scottomollicae (Epibacterium scottomollicae): dgcN (A0A2T1AE85)

This is EC 2.3.1.312, D-glutamate N-acetyltransferase.
Class: Transferases (EC 2.-.-.-) > Acyltransferases (EC 2.3.-.-) > Transferring groups other than amino-acyl groups (EC 2.3.1.-)
Comments:
- The enzyme, present in bacteria and archaea, participates in a pathway for the degradation of D-glutamate.
- The enzyme from the marine bacterium Pseudoalteromonas sp. CF6-2 can also acetylate D-glutamine, D-aspartate, and D-asparagine with lower activity.
